Organism: Fusarium vanettenii (strain ATCC MYA-4622 / CBS 123669 / FGSC 9596 / NRRL 45880 / 77-13-4) (Fusarium solani subsp. pisi)

Sub-pathway: formate from formaldehyde (glutathione route)
Step 1 of 3: Putative glutathione-dependent formaldehyde-activating enzyme, gene NECHADRAFT_69107, UniProt C7Z147, EC 4.4.1.22
  S-(hydroxymethyl)glutathione = glutathione + formaldehyde [RHEA:22488]
  Cofactors: Zn(2+)
  Evidence for the pathway: by sequence model

Pathway: formaldehyde degradation (one-carbon metabolism) in Fusarium vanettenii (strain ATCC MYA-4622 / CBS 123669 / FGSC 9596 / NRRL 45880 / 77-13-4) (Fusarium solani subsp. pisi).
